Pathway figure: Molecular interplay between FBXL2, its substrate CCTA, and CaM controls phosphatidylcholine (PC) synthesis
Paper: Calmodulin Antagonizes a Calcium-Activated SCF Ubiquitin E3 Ligase Subunit, FBXL2, To Regulate Surfactant Homeostasis  . Bill B. Chen, et al. Mol Cell Biol. 2011 May;31(9):1905-1920. PMC3133224, F9
Candidate Homo sapiens genes, from OCR of the figure and alias matching: FBXL2, SKP1, UBC, NHS

Caption: Molecular interplay between FBXL2, its substrate CCTα, and CaM controls phosphatidylcholine (PC) synthesis. (A) CCTα is a dimeric lipogenic enzyme normally bound and stabilized by CaM that is activated by membrane binding (e.g., to the Golgi complex). (B) P. aeruginosa increases intracellular Ca2+ (red dots) that recruits FBXL2 to membrane-bound CCTα (lower right); the activated SCF E3 ligase complex (Skp1-Cullin 1-FBXL2) binds and ubiquitinates CCTα, the rate-limiting enzyme required for phosphatidylcholine synthesis. The monoubiquitinated CCTα is targeted for disposal via the endosome-lysosome pathway. (C) Excess CaM competitively rescues CCTα from ubiquitination by directly binding to the FBXL2 E3 ligase via its carboxyl-terminal domain.
